Pathway: UDP-N-acetyl-alpha-D-glucosamine biosynthesis
Organism: Streptococcus sanguinis (strain SK36)

Class: Nucleotide-sugar biosynthesis

Sub-pathway: N-acetyl-alpha-D-glucosamine 1-phosphate from alpha-D-glucosamine 6-phosphate (route II)
Step 2 of 2: Bifunctional protein GlmU, gene glmU (SSA_1642), UniProt A3CPC4, EC 2.7.7.23, 2.3.1.157
  alpha-D-glucosamine 1-phosphate + acetyl-CoA = N-acetyl-alpha-D-glucosamine 1-phosphate + CoA + H(+) [RHEA:13725]
  N-acetyl-alpha-D-glucosamine 1-phosphate + UTP + H(+) = UDP-N-acetyl-alpha-D-glucosamine + diphosphate [RHEA:13509]
  Cofactors: Mg(2+)
  Location: Cytoplasm
  Function: Catalyzes the last two sequential reactions in the de novo biosynthetic pathway for UDP-N-acetylglucosamine (UDP-GlcNAc). The C-terminal domain catalyzes the transfer of acetyl group from acetyl coenzyme A to glucosamine-1-phosphate (GlcN-1-P) to produce N-acetylglucosamine-1-phosphate (GlcNAc-1-P), which is converted into UDP-GlcNAc by the transfer of uridine 5-monophosphate (from uridine 5-triphosphate), a reaction catalyzed by the N-terminal domain.
  Evidence for the pathway: by sequence model

Sub-pathway: UDP-N-acetyl-alpha-D-glucosamine from N-acetyl-alpha-D-glucosamine 1-phosphate
Step 1 of 1: Bifunctional protein GlmU, gene glmU (SSA_1642), UniProt A3CPC4, EC 2.7.7.23, 2.3.1.157
  alpha-D-glucosamine 1-phosphate + acetyl-CoA = N-acetyl-alpha-D-glucosamine 1-phosphate + CoA + H(+) [RHEA:13725]
  N-acetyl-alpha-D-glucosamine 1-phosphate + UTP + H(+) = UDP-N-acetyl-alpha-D-glucosamine + diphosphate [RHEA:13509]
  Cofactors: Mg(2+)
  Location: Cytoplasm
  Function: Catalyzes the last two sequential reactions in the de novo biosynthetic pathway for UDP-N-acetylglucosamine (UDP-GlcNAc). The C-terminal domain catalyzes the transfer of acetyl group from acetyl coenzyme A to glucosamine-1-phosphate (GlcN-1-P) to produce N-acetylglucosamine-1-phosphate (GlcNAc-1-P), which is converted into UDP-GlcNAc by the transfer of uridine 5-monophosphate (from uridine 5-triphosphate), a reaction catalyzed by the N-terminal domain.
  Evidence for the pathway: by sequence model
